Relations between molecules in a Homo sapiens pathway from PANTHER.
The pairs below are inferred automatically from reactions and complexes. Any citations are for those, not for the pair itself.

- 1-phosphatidyl-1D-myo-inositol 3,4,5-trisphosphate affects PDPK1 [PMID 17373657, 17988211, 18226095].
- AKT1 changes the state of CHUK [PMID 10485710, 12048203, 15483224, 15538382, 18515365, 18794113 and 6 more]; FOXO3 [PMID 10102273, 10358075, 10910908, 10995739, 11154281, 11875118 and 90 more]; GSK3B [PMID 7980435, 8524413, 8985174, 9478990, 9582355, 9712142 and 361 more]; IKBKB; MTOR [PMID 1614535, 10499523, 10567225, 10843732, 10910062, 11352916 and 154 more]; NOS3 [PMID 10376602, 10376603, 10671564, 10908731, 11029403, 11044445 and 113 more].
- AKT2 changes the state of CHUK [PMID 10485710, 12048203, 18515365, 18794113, 19609947, 23312004 and 3 more]; IKBKB, NOS3; MTOR [PMID 11352916, 12820960, 12869586, 17277771, 17329361, 17386266 and 2 more].
- AKT3 changes the state of CHUK [PMID 10485710]; IKBKB, NOS3.
- Each of CXCL8, CXCR1, CXCR2, IL10, IL10RA, IL10RB, IL11, IL11RA, IL12RB2, IL13, IL13RA1, IL13RA2, IL18, IL1A, IL21, IL9 changes the state of PIK3CA, PIK3CB, SHC1, SOS1, SOS2.
- Each of IL12RB1, IL23A, IL4, IL4R changes the state of PIK3CA [PMID 7499365, 7675087, 8916957, 9065461, 9414268, 11160325 and 2 more]; PIK3CB, SHC1, SOS1, SOS2.
- Each of IL15, IL15RA changes the state of JAK3 [PMID 7568001, 28066259]; PIK3CA, PIK3CB, SOS1, SOS2; SHC1 [PMID 8041791, 8264620, 16212621, 17056533].
- Each of IL2, IL2RA changes the state of PIK3CA [PMID 1652056, 7629060, 7982920, 8034624, 8052307, 9029085 and 31 more]; PIK3CB, SHC1, SOS2; SOS1 [PMID 1652056, 7982920, 8052307, 9029085, 9307042, 9593664 and 29 more].
- IL20RA changes the state of JAK3 [PMID 17878297, 22962576]; PIK3CA, PIK3CB, SHC1, SOS1, SOS2.
- IL2RB changes the state of JAK3 [PMID 7568001, 28066259]; PIK3CA [PMID 1652056, 7629060, 7982920, 8034624, 8052307, 9029085 and 31 more]; PIK3CB, SOS2; SHC1 [PMID 8041791, 8264620, 16212621, 17056533]; SOS1 [PMID 1652056, 7982920, 8052307, 9029085, 9307042, 9593664 and 29 more].
- Each of IL3RA, IL5, IL5RA changes the state of PIK3CA [PMID 7508938, 8223433, 9600074, 9632797, 10362354, 10585289 and 6 more]; PIK3CB, SHC1, SOS1, SOS2.
- Each of IL6, IL6R, IL6ST changes the state of PIK3CA, PIK3CB, SHC1, SOS2; SOS1 [PMID 10409724, 15010462].
- IL7 changes the state of JAK3 [PMID 7719938, 8552611, 10367898, 12010786, 15226449, 15996891 and 1 more]; PIK3CA, PIK3CB, SHC1, SOS1, SOS2.
- IRS1 changes the state of PIK3CA [PMID 1375946, 1381348, 1718989, 7499247, 7499365, 7513258 and 36 more]; PIK3CB, SOS2; SHC1 [PMID 1374684, 1381348, 2466336, 2833705, 7543144, 7624799 and 126 more]; SOS1 [PMID 1374684, 1381348, 2466336, 2833705, 7543144, 7624799 and 133 more].
- IRS2 changes the state of PIK3CA [PMID 1375946, 1381348, 1718989, 7499247, 7499365, 7513258 and 35 more]; PIK3CB, SOS2; SHC1 [PMID 1374684, 1381348, 2466336, 2833705, 7543144, 7624799 and 128 more]; SOS1 [PMID 1374684, 1381348, 2466336, 2833705, 7543144, 7624799 and 133 more].
- JAK3 changes the state of STAT3 [PMID 7528668, 7544001, 7568001, 7574495, 7719937, 7719938 and 12 more]; STAT5A [PMID 7479881, 7489741, 7543676, 7568001, 7719937, 7719938 and 156 more]; STAT5B [PMID 7479881, 7489741, 7543676, 7568001, 7719937, 7719938 and 26 more]; STAT6 [PMID 7544011, 7574495, 7760829, 8085155, 8602264, 8609418 and 12 more].
- MAPK1 changes the state of ELK1 [PMID 7588619, 7889942, 8007980, 8262053, 8386592, 8477450 and 45 more]; ELK3, SPI1 [PMID 15082862]; ELK4 [PMID 15082862, 15207816]; STAT1, STAT2, STAT4, STAT5B, STAT6 [PMID 9153303]; STAT3 [PMID 7543024, 9153303, 9305919, 9343414, 10521505, 10542198 and 187 more]; STAT5A [PMID 9153303, 10194762, 12407017, 20508164, 21712546, 22547687 and 11 more].
- Each of MAPK15, MAPK6 changes the state of STAT1, STAT2, STAT3, STAT4, STAT5A, STAT5B, STAT6.
- MAPK3 changes the state of ELK1 [PMID 7588619, 7889942, 8007980, 8262053, 8386592, 8477450 and 45 more]; ELK3, SPI1 [PMID 15082862]; ELK4 [PMID 9130707, 15082862, 15207816, 26028036]; STAT1 [PMID 7543024, 9153303, 10542198, 10645003, 10748192, 10792030 and 92 more]; STAT2, STAT4, STAT5B, STAT6 [PMID 9153303]; STAT3 [PMID 7543024, 9153303, 9305919, 9343414, 10521505, 10542198 and 186 more]; STAT5A [PMID 9153303, 10194762, 12407017, 20508164, 21712546, 22547687 and 11 more].
- MAPK7 changes the state of STAT1, STAT2, STAT3, STAT4, STAT5A, STAT5B, STAT6 [PMID 9153303].
- NRAS changes the state of ARAF [PMID 7758431, 11399424, 12461567, 15220003, 15221855, 15541651 and 5 more]; BRAF [PMID 1386920, 7758431, 8073291, 8601312, 9560161, 11278445 and 39 more]; RAF1 [PMID 1386920, 1639773, 1708096, 1990291, 1996324, 7758431 and 45 more].
- PDPK1 changes the state of AKT1 [PMID 7637810, 8524413, 8617294, 8978681, 9065430, 9094314 and 1405 more]; AKT2 [PMID 7637810, 8524413, 8978681, 9065430, 9094314, 9109420 and 33 more]; AKT3 [PMID 7637810, 9512493, 9736715, 10208883, 11406365, 12167717 and 22 more].
- SHC1 changes the state of NRAS [PMID 1371879, 1377053, 1460037, 1532814, 1569084, 1604323 and 131 more].
- SLA2 changes the state of SHC1, SOS1, SOS2.
- SOS1 changes the state of NRAS [PMID 1371879, 1377053, 1460037, 1532814, 1569084, 1604323 and 150 more].
- SOS2 changes the state of NRAS [PMID 10446041, 11399424, 12461567, 15082862, 15110798, 15179030 and 10 more].
- AKT1 controls phosphorylation of CDKN1A [PMID 10753973, 11231573, 11463845, 11756412, 11779850, 12244303 and 15 more]; CDKN1B [PMID 10831586, 11231573, 11726503, 11889117, 12042314, 12093740 and 67 more]; CHUK [PMID 10485710, 12048203, 15483224, 15538382, 18515365, 18794113 and 5 more]; FOXO3 [PMID 10102273, 10358075, 10910908, 10995739, 11154281, 11875118 and 88 more]; GSK3B [PMID 7980435, 8524413, 8985174, 9478990, 9582355, 9712142 and 357 more]; IKBKB; MTOR [PMID 1614535, 10499523, 10567225, 10910062, 11940578, 12036952 and 138 more]; NOS3 [PMID 10376602, 10376603, 10671564, 10908731, 11029403, 11044445 and 113 more].
- AKT2 controls phosphorylation of CDKN1A, CDKN1B [PMID 11231573, 12244303, 18256540]; CHUK [PMID 10485710, 12048203, 18515365, 18794113, 19609947, 23312004 and 3 more]; FOXO3 [PMID 10102273, 10358075, 11875118, 12857750, 14981546, 15005655 and 12 more]; GSK3B [PMID 9478990, 9582355, 9712142, 12668767, 17478001, 17604717 and 3 more]; IKBKB, MTOR, NOS3.
- AKT3 controls phosphorylation of CDKN1A, CDKN1B [PMID 11231573, 12244303, 18256540]; CHUK [PMID 10485710]; FOXO3 [PMID 10102273, 10358075, 11875118, 12857750, 14981546, 15005655 and 12 more]; GSK3B [PMID 9478990, 12668767, 17478001, 17604717, 17988211, 18204489 and 1 more]; IKBKB, MTOR, NOS3.
- Each of CXCL8, CXCR1, CXCR2, IL10, IL10RA, IL10RB, IL11, IL11RA, IL12RB1, IL12RB2, IL13, IL13RA1, IL13RA2, IL15, IL15RA, IL18, IL1A, IL2, IL20RA, IL21, IL23A, IL2RA, IL2RB, IL3RA, IL4, IL4R, IL5, IL5RA, IL6, IL6R, IL6ST, IL7, IL9 controls phosphorylation of IRS1, IRS2, JAK3, SLA2.
- JAK3 controls phosphorylation of STAT1 [PMID 7544001, 7719937, 8197134, 9153303, 9724754, 10542198 and 135 more]; STAT2, STAT4 [PMID 9153303, 12039028]; STAT3 [PMID 7528668, 7544001, 7568001, 7719937, 7719938, 9153303 and 5 more]; STAT5A [PMID 7479881, 7543676, 7568001, 7719937, 7719938, 7777534 and 146 more]; STAT5B [PMID 7479881, 7543676, 7568001, 7719937, 7719938, 7777534 and 15 more]; STAT6 [PMID 7544011, 7760829, 8085155, 8602264, 8609418, 9153303 and 8 more].
- MAPK1 controls phosphorylation of ELK1 [PMID 7588619, 7889942, 8007980, 8262053, 8386592, 8477450 and 42 more]; ELK3, MKNK2, SPI1, SPIC; ELK4 [PMID 15207816]; MAPKAPK2 [PMID 8846784, 12171911, 15271996, 15629715, 15632108, 16278218 and 31 more]; MKNK1 [PMID 16982703, 17130135, 17590453, 17689282, 18299328, 19574459 and 2 more]; MYC [PMID 1651323, 8386367, 10551811, 10706881, 10713166, 10866684 and 118 more]; RPS6KA1 [PMID 8387505, 9430688, 11335727, 11532940, 11544482, 12832467 and 27 more]; RPS6KA2 [PMID 9430688, 12832467, 16626623]; RPS6KA3 [PMID 9430688, 10856237, 12832467, 16626623, 16946300, 17785202 and 4 more]; RPS6KA6 [PMID 9430688, 12832467].
- Each of MAPK15, MAPK6 controls phosphorylation of ELK1, ELK3, ELK4, MAPKAPK2, MKNK1, MKNK2, MYC, RPS6KA1, RPS6KA2, RPS6KA3, RPS6KA6, SPI1, SPIC.
- MAPK3 controls phosphorylation of ELK1 [PMID 7588619, 7889942, 8007980, 8262053, 8386592, 8477450 and 42 more]; ELK3, MAPKAPK2, MKNK2, SPI1, SPIC; ELK4 [PMID 9130707, 15207816, 26028036]; MKNK1 [PMID 9155018, 23186163, 23312004, 23749302, 27251275]; MYC [PMID 1651323, 8386367, 10551811, 10866684, 11018017, 11243879 and 96 more]; RPS6KA1 [PMID 8387505, 9430688, 11335727, 11532940, 11544482, 11583116 and 81 more]; RPS6KA2 [PMID 9430688, 12832467, 16626623]; RPS6KA3 [PMID 9430688, 10856237, 12832467, 16626623, 18156174]; RPS6KA6 [PMID 9430688, 12832467].
- MAPK7 controls phosphorylation of ELK1, ELK3, MAPKAPK2, MKNK1, MKNK2, RPS6KA6, SPI1, SPIC; ELK4 [PMID 10473620]; MYC [PMID 1651323, 8386367, 10551811, 10866684, 11018017, 11243879 and 96 more]; RPS6KA1 [PMID 8387505, 11544482, 12832467, 16626623]; RPS6KA2, RPS6KA3 [PMID 12832467, 16626623].
- MAPKAPK2 controls phosphorylation of SRF [PMID 1547771, 8413226, 10318869, 11859076, 12660819, 12684542 and 7 more].
- PDPK1 controls phosphorylation of AKT1 [PMID 7637810, 8524413, 8617294, 8978681, 9065430, 9094314 and 1399 more]; AKT2 [PMID 8524413, 8978681, 9065430, 9094314, 9109420, 9228007 and 27 more]; AKT3 [PMID 9512493, 10208883, 11406365, 12169433, 15456405, 15734146 and 16 more].
- RPS6KA1 controls phosphorylation of FOS [PMID 9920881, 11585927, 16055710, 19276368, 20068231, 23186163].
- Each of RPS6KA2, RPS6KA3, RPS6KA6 controls phosphorylation of FOS.
- SLA2 controls phosphorylation of IRS1, IRS2.
- 1-phosphatidyl-1D-myo-inositol 3,4,5-trisphosphate is consumed under control of INPPL1 [PMID 9824312]; PIK3C2A, PIK3C2B, PIK3C3, PIK3CG, PIK3R1, PIK3R2, PIK3R3, PIK3R5; PIK3CA, PIK3CB, PIK3CD [PMID 15653324, 15734146, 16307172, 17373657, 17641274, 18226095 and 1 more]; PTEN [PMID 9593664, 15653324, 15734146, 16307172, 17373657, 17641274 and 2 more].
- 1-phosphatidyl-1D-myo-inositol 3,4,5-trisphosphate is used to produce 1-phosphatidyl-1D-myo-inositol 4,5-bisphosphate [PMID 15653324, 15734146, 16307172, 16899554, 17364197, 17373657 and 6 more].
- Each of INPPL1, PIK3C2A, PIK3C2B, PIK3C3, PIK3CG, PIK3R1, PIK3R2, PIK3R3, PIK3R5 controls production of 1-phosphatidyl-1D-myo-inositol 4,5-bisphosphate.
- Each of PIK3CA, PIK3CB, PIK3CD controls production of 1-phosphatidyl-1D-myo-inositol 4,5-bisphosphate [PMID 15653324, 15734146, 16307172, 17373657, 17641274, 18226095 and 1 more].
- PTEN controls production of 1-phosphatidyl-1D-myo-inositol 4,5-bisphosphate [PMID 9593664, 15653324, 15734146, 16307172, 17373657, 17641274 and 2 more].
- Found in complexes with one another: CXCL8, CXCR1, CXCR2, IL6ST [PMID 14734786, 15561601].
- Found in complexes with one another: IL10, IL10RA, IL10RB, IL6ST [PMID 8407942, 9312047, 10851054, 15561601].
- Found in complexes with one another: IL11, IL11RA, IL12RB1, IL6ST [PMID 15561601].
- Found in complexes with one another: IL12RB2, IL13, IL13RA1, IL6ST [PMID 15561601, 18502398].
- Found in complexes with one another: IL13RA2, IL15, IL2RB, IL6ST [PMID 15561601].
- Found in complexes with one another: CXCR2, IL15RA, IL18, IL6ST [PMID 14734786, 15561601].
- Found in complexes with one another: CXCR2, IL1A, IL20RA, IL6ST [PMID 14734786, 15561601].
- Found in complexes with one another: CXCR2, IL2, IL23A, IL6ST.
- Found in complexes with one another: CXCR2, IL21, IL2RA, IL6ST [PMID 15561601].
- Found in complexes with one another: CXCR2, IL3RA, IL4, IL6ST [PMID 14734786, 15561601].
- Found in complexes with one another: CXCR2, IL4R, IL5, IL6ST [PMID 14734786, 15561601].
- Found in complexes with one another: CXCR2, IL5RA, IL6, IL6ST [PMID 12773095, 14734786, 15561601].
- Found in complexes with one another: CXCR2, IL6R, IL6ST, IL7 [PMID 12773095, 14734786, 15561601].
- Found in complexes with one another: CXCR1, CXCR2, IL6ST, IL9 [PMID 14734786, 15561601].
- Found in complexes with one another: CXCR2, IL10, IL10RA [PMID 14734786, 15561601].
- Found in complexes with one another: CXCR2, IL11, IL11RA [PMID 14734786, 15561601].
- Found in complexes with one another: CXCR2, IL13, IL13RA1 [PMID 14734786, 15561601].
- Found in complexes with one another: CXCR2, IL13RA2, IL15 [PMID 14734786, 15561601].
- Found in complexes with one another: CXCL8, CXCR1, IL10RB [PMID 15561601].
- Found in complexes with one another: IL10RB, IL11, IL11RA [PMID 15561601].
- Found in complexes with one another: IL10RB, IL13, IL13RA1 [PMID 15561601].
- Found in complexes with one another: IL10RB, IL13RA2, IL15 [PMID 15561601].
- Found in complexes with one another: IL10RB, IL15RA, IL18 [PMID 15561601].
- Found in complexes with one another: IL10RB, IL1A, IL20RA [PMID 15561601].
- Found in complexes with one another: IL10RB, IL2, IL23A.
- Found in complexes with one another: IL10RB, IL21, IL2RA [PMID 15561601].
- Found in complexes with one another: IL10RB, IL3RA, IL4 [PMID 15561601].
- Found in complexes with one another: IL10RB, IL4R, IL5 [PMID 15561601].
- Found in complexes with one another: IL10RB, IL5RA, IL6 [PMID 15561601].
- Found in complexes with one another: IL10RB, IL6R, IL7 [PMID 15561601].
- Found in complexes with one another: IL10RA, IL10RB, IL9 [PMID 15561601].
- Found in complexes with one another: CXCL8, CXCR1, IL12RB1 [PMID 15561601].
- Found in complexes with one another: IL10, IL10RA, IL12RB1 [PMID 15561601].
- Found in complexes with one another: IL12RB1, IL13, IL13RA1 [PMID 15561601].
- Found in complexes with one another: IL12RB1, IL13RA2, IL15 [PMID 15561601].
- Found in complexes with one another: IL12RB1, IL15RA, IL18 [PMID 15561601].
- Found in complexes with one another: IL12RB1, IL1A, IL20RA [PMID 15561601].
- Found in complexes with one another: IL12RB1, IL2, IL23A.
- Found in complexes with one another: IL12RB1, IL21, IL2RA [PMID 15561601].
- Found in complexes with one another: IL12RB1, IL3RA, IL4 [PMID 15561601].
- Found in complexes with one another: IL12RB1, IL4R, IL5 [PMID 15561601].
- Found in complexes with one another: IL12RB1, IL5RA, IL6 [PMID 15561601].
- Found in complexes with one another: IL12RB1, IL6R, IL7 [PMID 15561601].
- Found in complexes with one another: IL11RA, IL12RB1, IL9 [PMID 15561601].
- Found in complexes with one another: CXCL8, CXCR1, IL12RB2 [PMID 15561601].
- Found in complexes with one another: IL10, IL10RA, IL12RB2 [PMID 15561601].
- Found in complexes with one another: IL11, IL11RA, IL12RB2 [PMID 15561601].
- Found in complexes with one another: IL12RB2, IL13RA2, IL15 [PMID 15561601].
- Found in complexes with one another: IL12RB2, IL15RA, IL18 [PMID 15561601].
- Found in complexes with one another: IL12RB2, IL1A, IL20RA [PMID 15561601].
- Found in complexes with one another: IL12RB2, IL2, IL23A.
- Found in complexes with one another: IL12RB2, IL21, IL2RA [PMID 15561601].
- Found in complexes with one another: IL12RB2, IL3RA, IL4 [PMID 15561601].
- Found in complexes with one another: IL12RB2, IL4R, IL5 [PMID 15561601].
- Found in complexes with one another: IL12RB2, IL5RA, IL6 [PMID 15561601].
- Found in complexes with one another: IL12RB2, IL6R, IL7 [PMID 15561601].
- Found in complexes with one another: IL12RB2, IL13RA1, IL9 [PMID 15561601].
- Found in complexes with one another: CXCL8, CXCR1, IL2RB [PMID 15561601].
- Found in complexes with one another: IL10, IL10RA, IL2RB [PMID 15561601].
- Found in complexes with one another: IL11, IL11RA, IL2RB [PMID 15561601].
- Found in complexes with one another: IL13, IL13RA1, IL2RB [PMID 15561601].
- Found in complexes with one another: IL15RA, IL18, IL2RB [PMID 15561601].
- Found in complexes with one another: IL1A, IL20RA, IL2RB [PMID 15561601].
- Found in complexes with one another: IL2, IL23A, IL2RB [PMID 2303462].
- Found in complexes with one another: IL21, IL2RA, IL2RB [PMID 2303462, 15561601, 16868550].
- Found in complexes with one another: IL2RB, IL3RA, IL4 [PMID 15561601].
- Found in complexes with one another: IL2RB, IL4R, IL5 [PMID 15561601].
- Found in complexes with one another: IL2RB, IL5RA, IL6 [PMID 15561601].
- Found in complexes with one another: IL2RB, IL6R, IL7 [PMID 15561601].
- Found in complexes with one another: IL13RA2, IL2RB, IL9 [PMID 15561601].
- Found in complexes with one another: CXCR1, IL10 [PMID 14734786, 15561601].
- Found in complexes with one another: CXCR1, IL11 [PMID 14734786, 15561601].
- Found in complexes with one another: CXCR1, IL13 [PMID 14734786, 15561601].
- Found in complexes with one another: CXCR1, IL15 [PMID 14734786, 15561601].
- Found in complexes with one another: CXCR1, IL18 [PMID 14734786, 15561601].
- Found in complexes with one another: CXCR1, IL1A [PMID 14734786, 15561601].
- Found in complexes with one another: CXCR1, IL2.
- Found in complexes with one another: CXCR1, IL21.
- Found in complexes with one another: CXCR1, IL4 [PMID 14734786, 15561601].
- Found in complexes with one another: CXCR1, IL5 [PMID 14734786, 15561601].
- Found in complexes with one another: CXCR1, IL6 [PMID 14734786, 15561601].
- Found in complexes with one another: CXCR1, IL7 [PMID 14734786, 15561601].
- Found in complexes with one another: CXCL8, IL10RA [PMID 15561601].
- Found in complexes with one another: IL10RA, IL11 [PMID 15561601].
- Found in complexes with one another: IL10RA, IL13 [PMID 15561601].
- Found in complexes with one another: IL10RA, IL15 [PMID 15561601].
- Found in complexes with one another: IL10RA, IL18 [PMID 15561601].
- Found in complexes with one another: IL10RA, IL1A [PMID 15561601].
- Found in complexes with one another: IL10RA, IL2.
- Found in complexes with one another: IL10RA, IL21.
- Found in complexes with one another: IL10RA, IL4 [PMID 15561601].
- Found in complexes with one another: IL10RA, IL5 [PMID 15561601].
- Found in complexes with one another: IL10RA, IL6 [PMID 15561601].
- Found in complexes with one another: IL10RA, IL7 [PMID 15561601].
- Found in complexes with one another: CXCL8, IL11RA.
- Found in complexes with one another: IL10, IL11RA.
- Found in complexes with one another: IL11RA, IL13.
- Found in complexes with one another: IL11RA, IL15.
- Found in complexes with one another: IL11RA, IL18.
- Found in complexes with one another: IL11RA, IL1A.
- Found in complexes with one another: IL11RA, IL2.
- Found in complexes with one another: IL11RA, IL21.
- Found in complexes with one another: IL11RA, IL4.
- Found in complexes with one another: IL11RA, IL5.
- Found in complexes with one another: IL11RA, IL6.
- Found in complexes with one another: IL11RA, IL7.
- Found in complexes with one another: CXCL8, IL13RA1 [PMID 15561601].
- Found in complexes with one another: IL10, IL13RA1 [PMID 15561601].
- Found in complexes with one another: IL11, IL13RA1 [PMID 15561601].
- Found in complexes with one another: IL13RA1, IL15 [PMID 15561601].
- Found in complexes with one another: IL13RA1, IL18 [PMID 15561601].
- Found in complexes with one another: IL13RA1, IL1A [PMID 15561601].
- Found in complexes with one another: IL13RA1, IL2.
- Found in complexes with one another: IL13RA1, IL21.
- Found in complexes with one another: IL13RA1, IL4 [PMID 15561601, 18502398].
- Found in complexes with one another: IL13RA1, IL5 [PMID 15561601].
- Found in complexes with one another: IL13RA1, IL6 [PMID 15561601].
- Found in complexes with one another: IL13RA1, IL7 [PMID 15561601].
- Found in complexes with one another: CXCL8, IL13RA2 [PMID 15561601].
- Found in complexes with one another: IL10, IL13RA2 [PMID 15561601].
- Found in complexes with one another: IL11, IL13RA2 [PMID 15561601].
- Found in complexes with one another: IL13, IL13RA2 [PMID 15561601, 18502398].
- Found in complexes with one another: IL13RA2, IL18 [PMID 15561601].
- Found in complexes with one another: IL13RA2, IL1A [PMID 15561601].
- Found in complexes with one another: IL13RA2, IL2.
- Found in complexes with one another: IL13RA2, IL21.
- Found in complexes with one another: IL13RA2, IL4 [PMID 15561601].
- Found in complexes with one another: IL13RA2, IL5 [PMID 15561601].
- Found in complexes with one another: IL13RA2, IL6 [PMID 15561601].
- Found in complexes with one another: IL13RA2, IL7 [PMID 15561601].
- Found in complexes with one another: CXCL8, IL15RA [PMID 15561601].
- Found in complexes with one another: IL10, IL15RA [PMID 15561601].
- Found in complexes with one another: IL11, IL15RA [PMID 15561601].
- Found in complexes with one another: IL13, IL15RA [PMID 15561601].
- Found in complexes with one another: IL15, IL15RA [PMID 15561601].
- Found in complexes with one another: IL15RA, IL1A [PMID 15561601].
- Found in complexes with one another: IL15RA, IL2.
- Found in complexes with one another: IL15RA, IL21.
- Found in complexes with one another: IL15RA, IL4 [PMID 15561601].
- Found in complexes with one another: IL15RA, IL5 [PMID 15561601].
- Found in complexes with one another: IL15RA, IL6 [PMID 15561601].
- Found in complexes with one another: IL15RA, IL7 [PMID 15561601].
- Found in complexes with one another: IL15RA, IL9 [PMID 15561601].
- Found in complexes with one another: CXCL8, IL20RA.
- Found in complexes with one another: IL10, IL20RA.
- Found in complexes with one another: IL11, IL20RA.
- Found in complexes with one another: IL13, IL20RA.
- Found in complexes with one another: IL15, IL20RA.
- Found in complexes with one another: IL18, IL20RA.
- Found in complexes with one another: IL2, IL20RA.
- Found in complexes with one another: IL20RA, IL21.
- Found in complexes with one another: IL20RA, IL4.
- Found in complexes with one another: IL20RA, IL5.
- Found in complexes with one another: IL20RA, IL6.
- Found in complexes with one another: IL20RA, IL7.
- Found in complexes with one another: IL20RA, IL9.
- Found in complexes with one another: CXCL8, IL23A.
- Found in complexes with one another: IL10, IL23A.
- Found in complexes with one another: IL11, IL23A.
- Found in complexes with one another: IL13, IL23A.
- Found in complexes with one another: IL15, IL23A.
- Found in complexes with one another: IL18, IL23A.
- Found in complexes with one another: IL1A, IL23A.
- Found in complexes with one another: IL21, IL23A.
- Found in complexes with one another: IL23A, IL4.
- Found in complexes with one another: IL23A, IL5.
- Found in complexes with one another: IL23A, IL6.
- Found in complexes with one another: IL23A, IL7.
- Found in complexes with one another: IL23A, IL9.
- Found in complexes with one another: CXCL8, IL2RA [PMID 15561601].
- Found in complexes with one another: IL10, IL2RA [PMID 15561601].
- Found in complexes with one another: IL11, IL2RA [PMID 15561601].
- Found in complexes with one another: IL13, IL2RA [PMID 15561601].
- Found in complexes with one another: IL15, IL2RA [PMID 15561601].
- Found in complexes with one another: IL18, IL2RA [PMID 15561601].
- Found in complexes with one another: IL1A, IL2RA [PMID 15561601].
- Found in complexes with one another: IL2, IL2RA [PMID 2303462].
- Found in complexes with one another: IL2RA, IL4 [PMID 15561601].
- Found in complexes with one another: IL2RA, IL5 [PMID 15561601].
- Found in complexes with one another: IL2RA, IL6 [PMID 15561601].
- Found in complexes with one another: IL2RA, IL7 [PMID 15561601].
- Found in complexes with one another: IL2RA, IL9 [PMID 15561601].
- Found in complexes with one another: CXCL8, IL3RA [PMID 15561601].
- Found in complexes with one another: IL10, IL3RA [PMID 15561601].
- Found in complexes with one another: IL11, IL3RA [PMID 15561601].
- Found in complexes with one another: IL13, IL3RA [PMID 15561601].
- Found in complexes with one another: IL15, IL3RA [PMID 15561601].
- Found in complexes with one another: IL18, IL3RA [PMID 15561601].
- Found in complexes with one another: IL1A, IL3RA [PMID 15561601].
- Found in complexes with one another: IL2, IL3RA.
- Found in complexes with one another: IL21, IL3RA.
- Found in complexes with one another: IL3RA, IL5 [PMID 15561601].
- Found in complexes with one another: IL3RA, IL6 [PMID 15561601].
- Found in complexes with one another: IL3RA, IL7 [PMID 15561601].
- Found in complexes with one another: IL3RA, IL9 [PMID 15561601].
- Found in complexes with one another: CXCL8, IL4R [PMID 15561601].
- Found in complexes with one another: IL10, IL4R [PMID 15561601].
- Found in complexes with one another: IL11, IL4R [PMID 15561601].
- Found in complexes with one another: IL13, IL4R [PMID 15561601, 18502398].
- Found in complexes with one another: IL15, IL4R [PMID 15561601].
- Found in complexes with one another: IL18, IL4R [PMID 15561601].
- Found in complexes with one another: IL1A, IL4R [PMID 15561601].
- Found in complexes with one another: IL2, IL4R.
- Found in complexes with one another: IL21, IL4R.
- Found in complexes with one another: IL4, IL4R [PMID 8266078, 15464449, 15561601, 18502398].
- Found in complexes with one another: IL4R, IL6 [PMID 15561601].
- Found in complexes with one another: IL4R, IL7 [PMID 15561601].
- Found in complexes with one another: IL4R, IL9 [PMID 15561601].
- Found in complexes with one another: CXCL8, IL5RA [PMID 15561601].
- Found in complexes with one another: IL10, IL5RA [PMID 15561601].
- Found in complexes with one another: IL11, IL5RA [PMID 15561601].
- Found in complexes with one another: IL13, IL5RA [PMID 15561601].
- Found in complexes with one another: IL15, IL5RA [PMID 15561601].
- Found in complexes with one another: IL18, IL5RA [PMID 15561601].
- Found in complexes with one another: IL1A, IL5RA [PMID 15561601].
- Found in complexes with one another: IL2, IL5RA.
- Found in complexes with one another: IL21, IL5RA.
- Found in complexes with one another: IL4, IL5RA [PMID 15561601].
- Found in complexes with one another: IL5, IL5RA [PMID 14564341, 15561601].
- Found in complexes with one another: IL5RA, IL7 [PMID 15561601].
- Found in complexes with one another: IL5RA, IL9 [PMID 15561601].
- Found in complexes with one another: CXCL8, IL6R [PMID 15561601].
- Found in complexes with one another: IL10, IL6R [PMID 15561601].
- Found in complexes with one another: IL11, IL6R [PMID 15561601].
- Found in complexes with one another: IL13, IL6R [PMID 15561601].
- Found in complexes with one another: IL15, IL6R [PMID 15561601].
- Found in complexes with one another: IL18, IL6R [PMID 15561601].
- Found in complexes with one another: IL1A, IL6R [PMID 15561601].
- Found in complexes with one another: IL2, IL6R.
- Found in complexes with one another: IL21, IL6R.
- Found in complexes with one another: IL4, IL6R [PMID 15561601].
- Found in complexes with one another: IL5, IL6R [PMID 15561601].
- Found in complexes with one another: IL6, IL6R [PMID 12773095, 15561601].
- Found in complexes with one another: IL6R, IL9 [PMID 15561601].
- Found in complexes with one another: SHC1, SOS1 [PMID 11377828, 16621671].
- Found in complexes with one another: SHC1, SOS2 [PMID 11377828, 16621671].

Genes (96): AKT1, AKT2, AKT3, ARAF, BRAF, CDKN1A, CDKN1B, CHUK, CXCL8, CXCR1, CXCR2, ELK1, ELK3, ELK4, FOS, FOXO3, GSK3B, IKBKB, IL10, IL10RA, IL10RB, IL11, IL11RA, IL12RB1, IL12RB2, IL13, IL13RA1, IL13RA2, IL15, IL15RA, IL18, IL1A, IL2, IL20RA, IL21, IL23A, IL2RA, IL2RB, IL3RA, IL4, IL4R, IL5, IL5RA, IL6, IL6R, IL6ST, IL7, IL9, INPPL1, IRS1, IRS2, JAK3, MAPK1, MAPK15, MAPK3, MAPK6, MAPK7, MAPKAPK2, MKNK1, MKNK2, MTOR, MYC, NOS3, NRAS, PDPK1, PIK3C2A, PIK3C2B, PIK3C3, PIK3CA, PIK3CB, PIK3CD, PIK3CG, PIK3R1, PIK3R2, PIK3R3, PIK3R5, PTEN, RAF1, RPS6KA1, RPS6KA2, RPS6KA3, RPS6KA6, SHC1, SLA2, SOS1, SOS2, SPI1, SPIC, SRF, STAT1, STAT2, STAT3, STAT4, STAT5A, STAT5B, STAT6
Small molecules (2): 1-phosphatidyl-1D-myo-inositol 3,4,5-trisphosphate; 1-phosphatidyl-1D-myo-inositol 4,5-bisphosphate

Pathway: Interleukin signaling pathway